Asn(-b1)GlcNAc(4-b1)GlcNAc(4-b1)Man[(6-a1)Man[(6-a1)Man(2-a1)Man](3-a1)Man(2-a1)Man](3-a1)Man(2-a1)Man(2-a1)Man (cpd30165) in ModelSEED biochemistry

Formed in:
- H2O + Asn(-b1)GlcNAc(4-b1)GlcNAc(4-b1)Man[(6-a1)Man[(6-a1)Man(2-a1)Man](3-a1)Man(2-a1)Man](3-a1)Man(2-a1)Man(2-a1)Man(3-a1)Glc <=> alpha-D-Glucose + Asn(-b1)GlcNAc(4-b1)GlcNAc(4-b1)Man[(6-a1)Man[(6-a1)Man(2-a1)Man](3-a1)Man(2-a1)Man](3-a1)Man(2-a1)Man(2-a1)Man (rxn35305)
- H2O + Asn(-b1)GlcNAc(4-b1)GlcNAc(4-b1)Man[(6-a1)Man[(6-a1)Man(2-a1)Man](3-a1)Man(2-a1)Man](3-a1)Man(2-a1)Man(2-a1)Man(3-a1)Glc <=> beta-D-Glucose + Asn(-b1)GlcNAc(4-b1)GlcNAc(4-b1)Man[(6-a1)Man[(6-a1)Man(2-a1)Man](3-a1)Man(2-a1)Man](3-a1)Man(2-a1)Man(2-a1)Man (rxn35306)
Consumed in:
- H2O + Asn(-b1)GlcNAc(4-b1)GlcNAc(4-b1)Man[(6-a1)Man[(6-a1)Man(2-a1)Man](3-a1)Man(2-a1)Man](3-a1)Man(2-a1)Man(2-a1)Man <=> D-Mannose + Asn(-b1)GlcNAc(4-b1)GlcNAc(4-b1)Man[(6-a1)Man[(6-a1)Man(2-a1)Man](3-a1)Man](3-a1)Man(2-a1)Man(2-a1)Man (rxn35249)
- 4 H2O + Asn(-b1)GlcNAc(4-b1)GlcNAc(4-b1)Man[(6-a1)Man[(6-a1)Man(2-a1)Man](3-a1)Man(2-a1)Man](3-a1)Man(2-a1)Man(2-a1)Man <=> 4 D-Mannose + Asn(-b1)GlcNAc(4-b1)GlcNAc(4-b1)Man[(6-a1)Man[(6-a1)Man](3-a1)Man](3-a1)Man (rxn35307)